1,2-dibromo-4-(1,2-dibromoethyl)cyclohexane (part 1 of 2)
Mus musculus, Comparative Toxicogenomics Database, MeSH C517232

1,2-dibromo-4-(1,2-dibromoethyl)cyclohexane results in increased expression of mRNA:
- Bax, Casp3, Casp8, Casp9, Cat, Gpx1, Gpx2, Il1b, Il6, Nqo1, Sod1, Sod2, Tnf, Trp53 (PMID 31696622)

1,2-dibromo-4-(1,2-dibromoethyl)cyclohexane results in decreased expression of mRNA:
- Cd80, Cd86, H2-Aa, H2-K1 (PMID 31696622)

1,2-dibromo-4-(1,2-dibromoethyl)cyclohexane results in increased secretion of protein:
- Il1b, Il6 (PMID 31696622)

1,2-dibromo-4-(1,2-dibromoethyl)cyclohexane results in increased activity of protein:
- Cat (PMID 31696622)

Interactions in context:
- 1,2-dibromo-4-(1,2-dibromoethyl)cyclohexane inhibits the reaction [Testosterone deficiency results in increased expression of AADACL4FM3 mRNA] (PMID 33848595)
- 1,2-dibromo-4-(1,2-dibromoethyl)cyclohexane inhibits the reaction [Testosterone deficiency results in increased expression of ABCC3 mRNA] (PMID 33848595)
- 1,2-dibromo-4-(1,2-dibromoethyl)cyclohexane inhibits the reaction [Testosterone deficiency results in decreased expression of ABO mRNA] (PMID 33848595)
- 1,2-dibromo-4-(1,2-dibromoethyl)cyclohexane inhibits the reaction [Testosterone deficiency results in decreased expression of ACTA1 mRNA] (PMID 33848595)
- 1,2-dibromo-4-(1,2-dibromoethyl)cyclohexane inhibits the reaction [Testosterone deficiency results in increased expression of ACTN4 mRNA] (PMID 33848595)
- 1,2-dibromo-4-(1,2-dibromoethyl)cyclohexane inhibits the reaction [Testosterone deficiency results in decreased expression of ADK mRNA] (PMID 33848595)
- 1,2-dibromo-4-(1,2-dibromoethyl)cyclohexane inhibits the reaction [Testosterone deficiency results in increased expression of ADNP mRNA] (PMID 33848595)
- 1,2-dibromo-4-(1,2-dibromoethyl)cyclohexane inhibits the reaction [Testosterone deficiency results in decreased expression of AGTR1A mRNA] (PMID 33848595)
- 1,2-dibromo-4-(1,2-dibromoethyl)cyclohexane inhibits the reaction [Testosterone deficiency results in increased expression of AIF1 mRNA] (PMID 33848595)
- 1,2-dibromo-4-(1,2-dibromoethyl)cyclohexane inhibits the reaction [Testosterone deficiency results in increased expression of AIF1L mRNA] (PMID 33848595)
- 1,2-dibromo-4-(1,2-dibromoethyl)cyclohexane inhibits the reaction [Testosterone deficiency results in decreased expression of ALDH1L2 mRNA] (PMID 33848595)
- 1,2-dibromo-4-(1,2-dibromoethyl)cyclohexane inhibits the reaction [Testosterone deficiency results in increased expression of ALDOC mRNA] (PMID 33848595)
- 1,2-dibromo-4-(1,2-dibromoethyl)cyclohexane inhibits the reaction [Testosterone deficiency results in decreased expression of AMIGO3 mRNA] (PMID 33848595)
- 1,2-dibromo-4-(1,2-dibromoethyl)cyclohexane inhibits the reaction [Testosterone deficiency results in decreased expression of APOF mRNA] (PMID 33848595)
- 1,2-dibromo-4-(1,2-dibromoethyl)cyclohexane inhibits the reaction [Testosterone deficiency results in increased expression of ARHGEF3 mRNA] (PMID 33848595)
- 1,2-dibromo-4-(1,2-dibromoethyl)cyclohexane inhibits the reaction [Testosterone deficiency results in increased expression of ARPC1B mRNA] (PMID 33848595)
- 1,2-dibromo-4-(1,2-dibromoethyl)cyclohexane inhibits the reaction [Testosterone deficiency results in increased expression of ATP10B mRNA] (PMID 33848595)
- 1,2-dibromo-4-(1,2-dibromoethyl)cyclohexane inhibits the reaction [Testosterone deficiency results in increased expression of ATP5IF1 mRNA] (PMID 33848595)
- 1,2-dibromo-4-(1,2-dibromoethyl)cyclohexane inhibits the reaction [Testosterone deficiency results in decreased expression of ATP6V1C2 mRNA] (PMID 33848595)
- 1,2-dibromo-4-(1,2-dibromoethyl)cyclohexane inhibits the reaction [Testosterone deficiency results in increased expression of AVPR1A mRNA] (PMID 33848595)
- 1,2-dibromo-4-(1,2-dibromoethyl)cyclohexane inhibits the reaction [Testosterone deficiency results in increased expression of BACE2 mRNA] (PMID 33848595)
- 1,2-dibromo-4-(1,2-dibromoethyl)cyclohexane inhibits the reaction [Testosterone deficiency results in decreased expression of BCAT2 mRNA] (PMID 33848595)
- 1,2-dibromo-4-(1,2-dibromoethyl)cyclohexane inhibits the reaction [Testosterone deficiency results in increased expression of BCL11A mRNA] (PMID 33848595)
- 1,2-dibromo-4-(1,2-dibromoethyl)cyclohexane inhibits the reaction [Testosterone deficiency results in increased expression of BEX2 mRNA] (PMID 33848595)
- 1,2-dibromo-4-(1,2-dibromoethyl)cyclohexane inhibits the reaction [Testosterone deficiency results in increased expression of BEX3 mRNA] (PMID 33848595)
- 1,2-dibromo-4-(1,2-dibromoethyl)cyclohexane inhibits the reaction [Testosterone deficiency results in decreased expression of BHLHA15 mRNA] (PMID 33848595)
- 1,2-dibromo-4-(1,2-dibromoethyl)cyclohexane inhibits the reaction [Testosterone deficiency results in decreased expression of C1GALT1 mRNA] (PMID 33848595)
- 1,2-dibromo-4-(1,2-dibromoethyl)cyclohexane inhibits the reaction [Testosterone deficiency results in increased expression of C1QB mRNA] (PMID 33848595)
- 1,2-dibromo-4-(1,2-dibromoethyl)cyclohexane inhibits the reaction [Testosterone deficiency results in decreased expression of C2CD4A mRNA] (PMID 33848595)
- 1,2-dibromo-4-(1,2-dibromoethyl)cyclohexane inhibits the reaction [Testosterone deficiency results in decreased expression of CAMK2N2 mRNA] (PMID 33848595)
- 1,2-dibromo-4-(1,2-dibromoethyl)cyclohexane inhibits the reaction [Testosterone deficiency results in increased expression of CAR13 mRNA] (PMID 33848595)
- 1,2-dibromo-4-(1,2-dibromoethyl)cyclohexane inhibits the reaction [Testosterone deficiency results in increased expression of CASP4 mRNA] (PMID 33848595)
- 1,2-dibromo-4-(1,2-dibromoethyl)cyclohexane inhibits the reaction [Testosterone deficiency results in increased expression of CBLC mRNA] (PMID 33848595)
- 1,2-dibromo-4-(1,2-dibromoethyl)cyclohexane inhibits the reaction [Testosterone deficiency results in decreased expression of CCDC167 mRNA] (PMID 33848595)
- 1,2-dibromo-4-(1,2-dibromoethyl)cyclohexane inhibits the reaction [Testosterone deficiency results in increased expression of CCDC3 mRNA] (PMID 33848595)
- 1,2-dibromo-4-(1,2-dibromoethyl)cyclohexane inhibits the reaction [Testosterone deficiency results in decreased expression of CCPG1 mRNA] (PMID 33848595)
- 1,2-dibromo-4-(1,2-dibromoethyl)cyclohexane inhibits the reaction [Testosterone deficiency results in increased expression of CD3G mRNA] (PMID 33848595)
- 1,2-dibromo-4-(1,2-dibromoethyl)cyclohexane inhibits the reaction [Testosterone deficiency results in increased expression of CD74 mRNA] (PMID 33848595)
- 1,2-dibromo-4-(1,2-dibromoethyl)cyclohexane inhibits the reaction [Testosterone deficiency results in decreased expression of CD8B1 mRNA] (PMID 33848595)
- 1,2-dibromo-4-(1,2-dibromoethyl)cyclohexane inhibits the reaction [Testosterone deficiency results in increased expression of CDC14A mRNA] (PMID 33848595)
- 1,2-dibromo-4-(1,2-dibromoethyl)cyclohexane inhibits the reaction [Testosterone deficiency results in increased expression of CDC42EP5 mRNA] (PMID 33848595)
- 1,2-dibromo-4-(1,2-dibromoethyl)cyclohexane inhibits the reaction [Testosterone deficiency results in decreased expression of CDCP3 mRNA] (PMID 33848595)
- 1,2-dibromo-4-(1,2-dibromoethyl)cyclohexane inhibits the reaction [Testosterone deficiency results in increased expression of CDK19OS mRNA] (PMID 33848595)
- 1,2-dibromo-4-(1,2-dibromoethyl)cyclohexane inhibits the reaction [Testosterone deficiency results in decreased expression of CDKN1A mRNA] (PMID 33848595)
- 1,2-dibromo-4-(1,2-dibromoethyl)cyclohexane inhibits the reaction [Testosterone deficiency results in decreased expression of CDR2 mRNA] (PMID 33848595)
- 1,2-dibromo-4-(1,2-dibromoethyl)cyclohexane inhibits the reaction [Testosterone deficiency results in decreased expression of CDV3 mRNA] (PMID 33848595)
- 1,2-dibromo-4-(1,2-dibromoethyl)cyclohexane inhibits the reaction [Testosterone deficiency results in decreased expression of CELA1 mRNA] (PMID 33848595)
- 1,2-dibromo-4-(1,2-dibromoethyl)cyclohexane inhibits the reaction [Testosterone deficiency results in decreased expression of CHAC1 mRNA] (PMID 33848595)
- 1,2-dibromo-4-(1,2-dibromoethyl)cyclohexane inhibits the reaction [Testosterone deficiency results in increased expression of CIRBP mRNA] (PMID 33848595)
- 1,2-dibromo-4-(1,2-dibromoethyl)cyclohexane inhibits the reaction [Testosterone deficiency results in decreased expression of CITED2 mRNA] (PMID 33848595)
- 1,2-dibromo-4-(1,2-dibromoethyl)cyclohexane inhibits the reaction [Testosterone deficiency results in increased expression of CLN3 mRNA] (PMID 33848595)
- 1,2-dibromo-4-(1,2-dibromoethyl)cyclohexane inhibits the reaction [Testosterone deficiency results in decreased expression of CMTM4 mRNA] (PMID 33848595)
- 1,2-dibromo-4-(1,2-dibromoethyl)cyclohexane inhibits the reaction [Testosterone deficiency results in decreased expression of COL20A1 mRNA] (PMID 33848595)
- 1,2-dibromo-4-(1,2-dibromoethyl)cyclohexane inhibits the reaction [Testosterone deficiency results in decreased expression of COPZ2 mRNA] (PMID 33848595)
- 1,2-dibromo-4-(1,2-dibromoethyl)cyclohexane inhibits the reaction [Testosterone deficiency results in increased expression of CP mRNA] (PMID 33848595)
- 1,2-dibromo-4-(1,2-dibromoethyl)cyclohexane inhibits the reaction [Testosterone deficiency results in decreased expression of CRELD2 mRNA] (PMID 33848595)
- 1,2-dibromo-4-(1,2-dibromoethyl)cyclohexane inhibits the reaction [Testosterone deficiency results in increased expression of CRYM mRNA] (PMID 33848595)
- 1,2-dibromo-4-(1,2-dibromoethyl)cyclohexane inhibits the reaction [Testosterone deficiency results in increased expression of CTSH mRNA] (PMID 33848595)
- 1,2-dibromo-4-(1,2-dibromoethyl)cyclohexane inhibits the reaction [Testosterone deficiency results in increased expression of CXADR mRNA] (PMID 33848595)
- 1,2-dibromo-4-(1,2-dibromoethyl)cyclohexane inhibits the reaction [Testosterone deficiency results in increased expression of DAPK1 mRNA] (PMID 33848595)
- 1,2-dibromo-4-(1,2-dibromoethyl)cyclohexane inhibits the reaction [Testosterone deficiency results in increased expression of DBP mRNA] (PMID 33848595)
- 1,2-dibromo-4-(1,2-dibromoethyl)cyclohexane inhibits the reaction [Testosterone deficiency results in decreased expression of DEFB1 mRNA] (PMID 33848595)
- 1,2-dibromo-4-(1,2-dibromoethyl)cyclohexane inhibits the reaction [Testosterone deficiency results in decreased expression of DEFB10 mRNA] (PMID 33848595)
- 1,2-dibromo-4-(1,2-dibromoethyl)cyclohexane inhibits the reaction [Testosterone deficiency results in decreased expression of DEFB2 mRNA] (PMID 33848595)
- 1,2-dibromo-4-(1,2-dibromoethyl)cyclohexane inhibits the reaction [Testosterone deficiency results in decreased expression of DEFB50 mRNA] (PMID 33848595)
- 1,2-dibromo-4-(1,2-dibromoethyl)cyclohexane inhibits the reaction [Testosterone deficiency results in decreased expression of DERL3 mRNA] (PMID 33848595)
- 1,2-dibromo-4-(1,2-dibromoethyl)cyclohexane inhibits the reaction [Testosterone deficiency results in decreased expression of DGKA mRNA] (PMID 33848595)
- 1,2-dibromo-4-(1,2-dibromoethyl)cyclohexane inhibits the reaction [Testosterone deficiency results in increased expression of DIPK2A mRNA] (PMID 33848595)
- 1,2-dibromo-4-(1,2-dibromoethyl)cyclohexane inhibits the reaction [Testosterone deficiency results in decreased expression of DNAAF3 mRNA] (PMID 33848595)
- 1,2-dibromo-4-(1,2-dibromoethyl)cyclohexane inhibits the reaction [Testosterone deficiency results in decreased expression of DNAJC3 mRNA] (PMID 33848595)
- 1,2-dibromo-4-(1,2-dibromoethyl)cyclohexane inhibits the reaction [Testosterone deficiency results in decreased expression of DOC2B mRNA] (PMID 33848595)
- 1,2-dibromo-4-(1,2-dibromoethyl)cyclohexane inhibits the reaction [Testosterone deficiency results in decreased expression of DPAGT1 mRNA] (PMID 33848595)
- 1,2-dibromo-4-(1,2-dibromoethyl)cyclohexane inhibits the reaction [Testosterone deficiency results in increased expression of DRAM2 mRNA] (PMID 33848595)
- 1,2-dibromo-4-(1,2-dibromoethyl)cyclohexane inhibits the reaction [Testosterone deficiency results in decreased expression of DUSP23 mRNA] (PMID 33848595)
- 1,2-dibromo-4-(1,2-dibromoethyl)cyclohexane inhibits the reaction [Testosterone deficiency results in decreased expression of E2F1 mRNA] (PMID 33848595)
- 1,2-dibromo-4-(1,2-dibromoethyl)cyclohexane inhibits the reaction [Testosterone deficiency results in increased expression of EFNA1 mRNA] (PMID 33848595)
- 1,2-dibromo-4-(1,2-dibromoethyl)cyclohexane inhibits the reaction [Testosterone deficiency results in increased expression of ELF1 mRNA] (PMID 33848595)
- 1,2-dibromo-4-(1,2-dibromoethyl)cyclohexane inhibits the reaction [Testosterone deficiency results in increased expression of EMP2 mRNA] (PMID 33848595)
- 1,2-dibromo-4-(1,2-dibromoethyl)cyclohexane inhibits the reaction [Testosterone deficiency results in increased expression of ETFBKMT mRNA] (PMID 33848595)
- 1,2-dibromo-4-(1,2-dibromoethyl)cyclohexane inhibits the reaction [Testosterone deficiency results in decreased expression of EXTL1 mRNA] (PMID 33848595)
- 1,2-dibromo-4-(1,2-dibromoethyl)cyclohexane inhibits the reaction [Testosterone deficiency results in increased expression of FABP5 mRNA] (PMID 33848595)
- 1,2-dibromo-4-(1,2-dibromoethyl)cyclohexane inhibits the reaction [Testosterone deficiency results in decreased expression of FAH mRNA] (PMID 33848595)
- 1,2-dibromo-4-(1,2-dibromoethyl)cyclohexane inhibits the reaction [Testosterone deficiency results in decreased expression of FAM46A mRNA] (PMID 33848595)
- 1,2-dibromo-4-(1,2-dibromoethyl)cyclohexane inhibits the reaction [Testosterone deficiency results in decreased expression of FKBP11 mRNA] (PMID 33848595)
- 1,2-dibromo-4-(1,2-dibromoethyl)cyclohexane inhibits the reaction [Testosterone deficiency results in decreased expression of FKBP5 mRNA] (PMID 33848595)
- 1,2-dibromo-4-(1,2-dibromoethyl)cyclohexane inhibits the reaction [Testosterone deficiency results in increased expression of GAB1 mRNA] (PMID 33848595)
- 1,2-dibromo-4-(1,2-dibromoethyl)cyclohexane inhibits the reaction [Testosterone deficiency results in decreased expression of GALE mRNA] (PMID 33848595)
- 1,2-dibromo-4-(1,2-dibromoethyl)cyclohexane inhibits the reaction [Testosterone deficiency results in decreased expression of GBF1 mRNA] (PMID 33848595)
- 1,2-dibromo-4-(1,2-dibromoethyl)cyclohexane inhibits the reaction [Testosterone deficiency results in increased expression of GMPR mRNA] (PMID 33848595)
- 1,2-dibromo-4-(1,2-dibromoethyl)cyclohexane inhibits the reaction [Testosterone deficiency results in decreased expression of GOLGA3 mRNA] (PMID 33848595)
- 1,2-dibromo-4-(1,2-dibromoethyl)cyclohexane inhibits the reaction [Testosterone deficiency results in decreased expression of GPR155 mRNA] (PMID 33848595)
- 1,2-dibromo-4-(1,2-dibromoethyl)cyclohexane inhibits the reaction [Testosterone deficiency results in increased expression of GPRASP2 mRNA] (PMID 33848595)
- 1,2-dibromo-4-(1,2-dibromoethyl)cyclohexane inhibits the reaction [Testosterone deficiency results in decreased expression of GPX3 mRNA] (PMID 33848595)
- 1,2-dibromo-4-(1,2-dibromoethyl)cyclohexane inhibits the reaction [Testosterone deficiency results in decreased expression of GRHPR mRNA] (PMID 33848595)
- 1,2-dibromo-4-(1,2-dibromoethyl)cyclohexane inhibits the reaction [Testosterone deficiency results in increased expression of GSTT1 mRNA] (PMID 33848595)
- 1,2-dibromo-4-(1,2-dibromoethyl)cyclohexane inhibits the reaction [Testosterone deficiency results in increased expression of GSTT3 mRNA] (PMID 33848595)
- 1,2-dibromo-4-(1,2-dibromoethyl)cyclohexane inhibits the reaction [Testosterone deficiency results in decreased expression of H13 mRNA] (PMID 33848595)
- 1,2-dibromo-4-(1,2-dibromoethyl)cyclohexane inhibits the reaction [Testosterone deficiency results in increased expression of HAVCR1 mRNA] (PMID 33848595)
- 1,2-dibromo-4-(1,2-dibromoethyl)cyclohexane inhibits the reaction [Testosterone deficiency results in decreased expression of HERPUD1 mRNA] (PMID 33848595)
- 1,2-dibromo-4-(1,2-dibromoethyl)cyclohexane inhibits the reaction [Testosterone deficiency results in decreased expression of HSPH1 mRNA] (PMID 33848595)
- 1,2-dibromo-4-(1,2-dibromoethyl)cyclohexane inhibits the reaction [Testosterone deficiency results in increased expression of IGSF3 mRNA] (PMID 33848595)
- 1,2-dibromo-4-(1,2-dibromoethyl)cyclohexane inhibits the reaction [Testosterone deficiency results in increased expression of IL15 mRNA] (PMID 33848595)
- 1,2-dibromo-4-(1,2-dibromoethyl)cyclohexane inhibits the reaction [lipopolysaccharide, E coli O55-B5 results in increased expression of IL1B mRNA] (PMID 31696622)
- 1,2-dibromo-4-(1,2-dibromoethyl)cyclohexane inhibits the reaction [lipopolysaccharide, E coli O55-B5 results in increased expression of IL6 mRNA] (PMID 31696622)
- 1,2-dibromo-4-(1,2-dibromoethyl)cyclohexane inhibits the reaction [Testosterone deficiency results in decreased expression of IQGAP2 mRNA] (PMID 33848595)
- 1,2-dibromo-4-(1,2-dibromoethyl)cyclohexane inhibits the reaction [Testosterone deficiency results in decreased expression of KBTBD13 mRNA] (PMID 33848595)
- 1,2-dibromo-4-(1,2-dibromoethyl)cyclohexane inhibits the reaction [Testosterone deficiency results in decreased expression of KCNK3 mRNA] (PMID 33848595)
- 1,2-dibromo-4-(1,2-dibromoethyl)cyclohexane inhibits the reaction [Testosterone deficiency results in decreased expression of KDELR3 mRNA] (PMID 33848595)
- 1,2-dibromo-4-(1,2-dibromoethyl)cyclohexane inhibits the reaction [Testosterone deficiency results in increased expression of KRT23 mRNA] (PMID 33848595)
- 1,2-dibromo-4-(1,2-dibromoethyl)cyclohexane inhibits the reaction [Testosterone deficiency results in increased expression of LDAF1 mRNA] (PMID 33848595)
- 1,2-dibromo-4-(1,2-dibromoethyl)cyclohexane inhibits the reaction [Testosterone deficiency results in increased expression of LIMK2 mRNA] (PMID 33848595)
- 1,2-dibromo-4-(1,2-dibromoethyl)cyclohexane inhibits the reaction [Testosterone deficiency results in increased expression of LTB mRNA] (PMID 33848595)
- 1,2-dibromo-4-(1,2-dibromoethyl)cyclohexane inhibits the reaction [Testosterone deficiency results in increased expression of LYZL4 mRNA] (PMID 33848595)
- 1,2-dibromo-4-(1,2-dibromoethyl)cyclohexane inhibits the reaction [Testosterone deficiency results in decreased expression of MACROD1 mRNA] (PMID 33848595)
- 1,2-dibromo-4-(1,2-dibromoethyl)cyclohexane inhibits the reaction [Testosterone deficiency results in increased expression of MAML2 mRNA] (PMID 33848595)
- 1,2-dibromo-4-(1,2-dibromoethyl)cyclohexane inhibits the reaction [Testosterone deficiency results in decreased expression of MAP3K21 mRNA] (PMID 33848595)
- 1,2-dibromo-4-(1,2-dibromoethyl)cyclohexane inhibits the reaction [Testosterone deficiency results in decreased expression of MAST2 mRNA] (PMID 33848595)
- 1,2-dibromo-4-(1,2-dibromoethyl)cyclohexane inhibits the reaction [Testosterone deficiency results in increased expression of MCC mRNA] (PMID 33848595)
